Curated chemical-gene interactions, Comparative Toxicogenomics Database
Organism: Gallus gallus

The compound analog results in increased expression of mRNA:
- AREG, ATP12A, B3GNT7, CYP1A2, CYP1A4, FABP3, KRT20, PAH, RGN, TGM2, TIPARP (PMID 26854739)
- ACSL5, ALAS1, CIDEC, CYP1A1, CYP3A5, HSD3B1, TXN (PMID 25222814)

The compound analog results in decreased expression of mRNA:
- CYP24A1, FGF19, FRZB, IAPP, IGFBP4, KLHDC8B, MMP7, PODXL (PMID 26854739)
- IGF1, LBFABP, THRSP, TTR (PMID 25222814)

The compound metabolite results in increased expression of mRNA:
- AREG, ATP12A, CWH43, CYP1A1, CYP1A2, CYP1B1, FABP3, KRT20, MGP, RGN, TIPARP (PMID 29220751)

The compound metabolite results in decreased expression of mRNA:
- CYP24A1, FGF19, IAPP, KLHDC8B, THRSP (PMID 29220751)

The compound results in increased expression of mRNA:
- CYP1A1 (PMID 25222814)

Effects on cell and tissue processes:
- the compound analog results in increased cell death, in Embryo, Nonmammalian, Hepatocytes, Cells, Cultured (PMID 25222814)
- the compound analog results in decreased cell population proliferation, in Embryo, Nonmammalian, Hepatocytes, Cells, Cultured (PMID 25222814)
- the compound metabolite results in increased negative regulation of ATP biosynthetic process, in Embryo, Nonmammalian, Hepatocytes, Cells, Cultured (PMID 29220751)

Compound: decabromobiphenyl ether (MeSH C010902)
